Possible Homo sapiens genes, matched automatically to the figure's text: EIF2AK3, ARHGAP11B, MAPK1, MAPK3

Caption: Summary model of proposed mechanism of AVD progression. TGFβ signaling results in Erk1/2 activation and this in turn stimulates elastase expression ultimately leading to the downstream effects including ECM abnormalities and inflammation. Refametinib or doxycycline treatment, inhibiting p‐Erk1/2 or elastase activation, significantly reverses progression of disease; however, the fact that neither drug returns p‐Erk to its WT levels suggests that Erk1/2 phosphorylation and elastase expression potentiate reciprocally. AVD, Aortic valve disease.
Paper: Inhibition of MAPK‐Erk pathway in vivo attenuates aortic valve disease processes in Emilin1‐deficient mouse model. Charu Munjal, et al. Physiol Rep. 2017 Mar;5(5):e13152. PMC5350168, F7
Pathway figure: Summary model of proposed mechanism of AVD progression
